N-acetyl-a-D-glucosaminyl-glycoproteins (cpd27611) in ModelSEED biochemistry

formula C8H14NO6R, charge 0; SMILES *O[C@H]1O[C@H](CO)[C@@H](O)[C@H](O)[C@H]1NC(C)=O

MetaCyc N-acetyl-a-D-glucosaminyl-glycoproteins

Formed in:
- H2O + 3-Alpha-L-Fucosyl-NAc-Glycoprotein <=> L-Fucose + N-acetyl-a-D-glucosaminyl-glycoproteins (rxn17900, EC 3.2.1.111)
Consumed in:
- H2O + N-acetyl-a-D-glucosaminyl-glycoproteins <=> N-Acetyl-D-chondrosamine + General-Glycoprotein-Substrates (rxn17966, EC 3.2.1.49)